TEP1, Tep1p (Saccharomyces cerevisiae S288c)

Lipid-related gene in the LIPID MAPS Proteome Database (LMP007128). Gene ID 855595. UniProt P53916.

Synonyms: -
Alternate names: Tep1p
EC Number: 3.1.3.67
Catalytic Activity: Phosphatidylinositol 3,4,5-trisphosphate + H(2)O = phosphatidylinositol 4,5-bisphosphate + phosphate.
Function: May act as a phosphoinositide 3-phosphatase by regulating PtdIns(3,4,5)P3 levels. {ECO:0000269 PubMed:11070083}.
Similarity: Contains 1 phosphatase tensin-type domain. {ECO:0000255 PROSITE-ProRule:PRU00590}.
GO function: phosphatidylinositol-3,4,5-trisphosphate 3-phosphatase activity (IEA); protein tyrosine phosphatase activity (IEA); protein tyrosine/serine/threonine phosphatase activity (IEA)
GO process: ascospore wall assembly (IMP)
GO component: cytoplasm (IDA)
Domains: Dual specificity phosphatase, catalytic domain; Protein-tyrosine phosphatase, active site; Protein-tyrosine phosphatase-like; Tensin phosphatase, lipid phosphatase domain